Reactions with no subsystem in Arabidopsis thaliana
Subsystem of Published model iRS1597, a genome-scale metabolic model of Arabidopsis thaliana. It holds 157 reactions and 311 genes.

1. methanol:hydrogen-peroxide oxidoreductase
   H2O2 + Methanol -> H2O + Formaldehyde  (cytoplasm)
   Genes: (RCI3 or PER4 or AT1G14550 or AT1G24110 or AT1G30870 or AT1G34510 or AT1G44970 or AT1G49570 or AT1G68850 or AT1G71695 or AT2G18140 or AT2G18150 or AT2G18980 or AT2G22420 or AT2G24800 or AT2G34060 or AT2G37130 or AT2G38380 or AT2G38390 or AT2G39040 or AT2G41480 or AT2G43480 or AT3G01190 or AT3G03670 or AT3G17070 or AT3G21770 or AT3G28200 or PRXCA or PRXCB or AT3G49960 or Prx37 or AT4G08780 or AT4G11290 or AT4G16270 or AT4G17690 or PRXR1 or AT4G26010 or AT4G30170 or AT4G31760 or AT4G33420 or AT4G36430 or AT4G37520 or AT4G37530 or PRX52 or PA2 or AT5G06730 or AT5G14130 or AT5G15180 or AT5G17820 or AT5G19880 or AT5G19890 or RHS18 or AT5G24070 or AT5G40150 or PER64 or AT5G47000 or AT5G51890 or AT5G58390 or AT5G58400 or AT5G64100 or AT5G64110 or AT5G64120 or AT5G66390 or RHS19) or (CAT3 or CAT1 or CAT2)

2. 2-oxo-acid carboxy-lyase (aldehyde-forming)
   H+ + 2-Oxo acid <-> CO2 + Aldehyde  (cytoplasm)
   Genes: AT4G33070

3. Aldehyde:NAD+ oxidoreductase
   H2O + NAD+ + Aldehyde <-> NADH + Carboxylate + 2 H+  (cytoplasm)
   Genes: ALDH2B7

4. Cyanohydrin aldehyde-lyase (cyanide-forming)
   Aldehyde + Cyanide -> Cyanohydrin  (cytoplasm)
   Genes: AT1G73050 or SCPL27

5. nitrile,NADPH:oxygen oxidoreductase
   NADPH + Oxygen + 2 H+ + Nitrile <-> H2O + NADP+ + Cyanohydrin  (cytoplasm)
   Genes: YUC3

6. beta-D-fructose-2,6-bisphosphate 2-phosphohydrolase
   H2O + beta-D-Fructose 2,6-bisphosphate <-> Orthophosphate + D-Fructose 6-phosphate  (cytoplasm)
   Genes: F2KP

7. D-glucose-6-phosphate aldose-ketose-isomerase
   D-Glucose 6-phosphate <-> D-Fructose 6-phosphate  (cytoplasm)
   Genes: PGI1

8. Lactose galactohydrolase
   H2O + Lactose <-> D-Glucose + D-Galactose  (cytoplasm)
   Genes: BGAL17

9. citrate hydroxymutase
   Isocitrate <-> Citrate  (mitochondrion)
   Genes: ACO3 or ACO2 or ACO1

10. Dihydrolipoamide:NAD+ oxidoreductase
   NAD+ + Dihydrolipoamide <-> NADH + H+ + Lipoamide  (cytoplasm)
   Genes: mtLPD1

11. 3-methyl-2-oxobutanoate:[dihydrolipoyllysine-residue
   CO2 + [Dihydrolipoyllysine-residue (2-methylpropanoyl)transferase] -> H+ + 3-Methyl-2-oxobutanoic acid + Enzyme N6-(lipoyl)lysine  (cytoplasm)
   Genes: (AT1G21400 and BCDH BETA1 and DIN4 and AT5G09300) or AT5G34780

12. 4-methyl-2-oxopentanoate:[dihydrolipoyllysine-residue
   H+ + 4-Methyl-2-oxopentanoate + Enzyme N6-(lipoyl)lysine -> CO2 + [Dihydrolipoyllysine-residue (2-methylpropanoyl)transferase]  (cytoplasm)
   Genes: (AT1G21400 and BCDH BETA1 and DIN4 and AT5G09300) or AT5G34780

13. ATP:[protein]-L-tyrosine O-phosphotransferase
   ADP + 2 H+ + Protein tyrosine phosphate <-> ATP + Protein tyrosine  (cytoplasm)
   Genes: PPK1

14. R02669_c
   H+ + 3-Hydroxyanthranilate <-> CO2 + 2-Aminophenol  (cytoplasm)
   Genes: AT4G09520

15. Cyanohydrin ketone-lyase
   Cyanide + Ketone -> Cyanohydrin  (cytoplasm)
   Genes: AT1G73050 or SCPL27

16. Flavanone lyase (decyclizing)
   2'-Hydroxychalcone <-> Flavanone  (cytoplasm)
   Genes: TT5

17. flavanone lyase (decyclizing)
   Chalcone <-> Flavanone  (cytoplasm)
   Genes: TT5

18. flavanone,2-oxoglutarate:oxygen oxidoreductase (3-hydroxylating)
   12 CO2 + 12 Succinate + 13 Dihydroflavonol <-> 12 Oxygen + 15 2-Oxoglutarate + 12 Flavanone  (cytoplasm)
   Genes: F3H

19. R02198_c
   2-Oxoglutarate + L-Isoleucine -> L-Glutamate + 3-Methyl-2-oxopentanoate  (cytoplasm)

20. 10-Formyltetrahydrofolyl L-glutamate:L-glutamate gamma-ligase
   ATP + L-Glutamate + 10-Formyltetrahydrofolyl L-glutamate <-> ADP + Orthophosphate + 10-Formyltetrahydrofolylpolyglutamate  (cytoplasm)
   Genes: GLA1

21. Glutamate drain
   L-Glutamate -> C00025_biomass  (cytoplasm)

22. Biomass synthesis (Leaf)
   0.029 C00002_biomass + 30 ATP + 0.39 C00025_biomass + 0.14 C00037_biomass + 0.107 C00041_biomass + 0.0039 C00044_biomass + 0.001 C00047_biomass + 0.162 C00049_biomass + 0.0032 C00063_biomass + 0.35 C00064_biomass + 0.21 C00065_biomass + 0.002 C00073_biomass + 0.0028 C00075_biomass + 0.04 C00078_biomass + 0.08 C00079_biomass + 0.03 C00082_biomass + 0.096 C00089_biomass + 0.024 C00097_biomass + 0.14 C00123_biomass + 0.0027 C00131_biomass + 0.01 C00148_biomass + 0.39 C00152_biomass + 0.282 C00181_biomass + 0.1 C00183_biomass + 0.086 C00188_biomass + 0.026 C00249_biomass + 0.053 C00267_biomass + 0.00166 C00286_biomass + 0.265 C00369_biomass + 0.06 C00407_biomass + 0.0018 C00458_biomass + 0.0028 C00459_biomass + 0.048 C00590_biomass + 0.305 C00760_biomass + 0.056 C02325_biomass + 0.053 C02336_biomass + 0.04 C02646_biomass -> Biomass + 30 ADP + 30 Orthophosphate  (cytoplasm)

23. R06860_c
   2-Oxoglutarate + Isochorismate -> CO2 + Pyruvate + (1R,6R)-6-Hydroxy-2-succinylcyclohexa-2,4-diene-1-carboxylate  (cytoplasm)
   Genes: PHYLLO

24. 2-Acetolactate pyruvate-lyase (carboxylating)
   Pyruvate + 2-(alpha-Hydroxyethyl)thiamine diphosphate -> Thiamin diphosphate + 2-Acetolactate  (cytoplasm)
   Genes: CSR1

25. (S)-2-Aceto-2-hydroxybutanoate pyruvate-lyase (carboxylating)
   Thiamin diphosphate + (S)-2-Aceto-2-hydroxybutanoate -> 2-Oxobutanoate + 2-(alpha-Hydroxyethyl)thiamine diphosphate  (cytoplasm)
   Genes: CSR1

26. (S)-2-Acetolactate pyruvate-lyase (carboxylating)
   Pyruvate + 2-(alpha-Hydroxyethyl)thiamine diphosphate -> Thiamin diphosphate + (S)-2-Acetolactate  (cytoplasm)
   Genes: CSR1

27. leucocyanidin,2-oxoglutarate:oxygen oxidoreductase
   Oxygen + 2-Oxoglutarate + Leucocyanidin <-> H2O + CO2 + Succinate + cis-Dihydroquercetin  (cytoplasm)
   Genes: AT4G22870

28. (gibberellin-44),2-oxoglutarate:oxygen oxidoreductase
   14 CO2 + 14 Succinate + 15 Gibberellin A19 <-> 14 Oxygen + 18 2-Oxoglutarate + Gibberellin A44  (cytoplasm)
   Genes: GA20OX1

29. di-trans,poly-cis-Decaprenyl-diphosphate:isopentenyl-diphosphate
   65 Oxygen + 84 2-Oxoglutarate + 65 Gibberellin A4 -> 65 CO2 + 65 Succinate + 70 Gibberellin A34  (cytoplasm)
   Genes: CPT or cPT4

30. dihydroflavonol,2-oxoglutarate:oxygen oxidoreductase
   12 H2O + 12 CO2 + 12 Succinate + 13 Flavonol <-> 12 Oxygen + 15 2-Oxoglutarate + 12 Dihydroflavonol  (cytoplasm)
   Genes: FLS1

31. 6-mercaptopurin:oxygen oxidoreductase
   65 Oxygen + 84 2-Oxoglutarate + 65 Gibberellin A4 -> 65 CO2 + 65 Succinate + 70 Gibberellin A34  (cytoplasm)
   Genes: XDH1

32. 2-Propyn-1-al:NAD+ oxidoreductase
   H2O + NAD+ + 2-Propyn-1-al -> NADH + 2 H+ + Propynoate  (cytoplasm)
   Genes: ALDH7B4

33. R02979_c
   FAD + Sphinganine <-> Sphingosine + FADH2  (cytoplasm)
   Genes: DET2

34. dTDPglucose 4-epimerase
   dTDP-galactose <-> dTDP-glucose  (cytoplasm)
   Genes: UGE1 or MUR4 or UGE3 or RHD1 or MEE25 or UGE2

35. R02771_c
   dTDP-glucose -> H2O + dTDP-4-dehydro-6-deoxy-alpha-D-glucose  (cytoplasm)
   Genes: UXS5 or UXS1

36. Hydrogen-sulfide:ferredoxin oxidoreductase
   Reduced ferredoxin + Selenite <-> H2O + Oxidized ferredoxin + Selenide  (cytoplasm)
   Genes: SIR

37. Galactosylglycerol galactohydrolase
   H2O + 3-beta-D-Galactosyl-sn-glycerol -> Glycerol + Galactose  (cytoplasm)
   Genes: BGAL2 or AT3G54440

38. (2S)-Flavan-4-ol:NADP+ 4-oxidoreductase
   NADPH + H+ + (2S)-Flavanone <-> NADP+ + (2S)-Flavan-4-ol  (cytoplasm)
   Genes: DFR

39. GDPmannose:glucomannan 1,4-beta-D-mannosyltransferase
   GDP + H+ + Glucomannan longer by one mannose unit <-> GDP-mannose + Glucomannan  (cytoplasm)
   Genes: ATCSLA09

40. UDP-L-rhamnose:flavonol-3-O-D-glucoside L-rhamnosyltransferase
   UDP + H+ + Flavonol 3-O-[alpha-L-rhamnosyl-(1->6)-beta-D-glucoside] <-> UDP-L-rhamnose + Flavonol 3-O-beta-D-glucoside  (cytoplasm)
   Genes: UGT78D1

41. UDPglucose:flavonol 3-O-D-glucosyltransferase
   UDP + H+ + Flavonol 3-O-beta-D-glucoside <-> UDP-glucose + Flavonol  (cytoplasm)
   Genes: UGT78D2

42. UDP-glucose:hydroquinone-O-b-D-glucosyltransferase
   UDP + H+ + Arbutin <-> UDP-glucose + p-Benzenediol  (cytoplasm)
   Genes: AT1G01390

43. UDP-glucose:thiohydroximate S-beta-D-glucosyltransferase
   UDP + H+ + desulfo-Glucosinolate <-> UDP-glucose + Thiohydroximic acid  (cytoplasm)
   Genes: UGT74B1

44. UDP-glucose:ferulate D-glucosyltransferase
   UDP + 1-O-Feruloyl-beta-D-glucose <-> UDP-glucose + Ferulate  (cytoplasm)
   Genes: UGT84A2

45. Aminoacyl-tRNA aminoacylhydrolase
   H2O + N-Substituted aminoacyl-tRNA <-> tRNA + H+ + N-Substituted amino acid  (cytoplasm)
   Genes: AT1G18440 and AT5G16870

46. Peptidylproline cis-trans-isomerase
   Peptidylproline (omega=180) <-> Peptidylproline (omega=0)  (cytoplasm)
   Genes: FKBP15-1

47. trans-2,3-didehydroacyl-CoA:NADP+ 4-oxidoreductase
   NADP+ + 3 H+ + trans-2,3-Dehydroacyl-CoA <-> NADPH + trans,trans-2,3,4,5-Tetradehydroacyl-CoA  (cytoplasm)
   Genes: SDRB

48. 3alpha,7alpha-Dihydroxy-5beta-cholestan-26-al:NAD+ oxidoreductase
   NADH + 2 H+ + 3alpha,7alpha-Dihydroxy-5beta-cholestanate -> H2O + NAD+ + 3alpha,7alpha-Dihydroxy-5beta-cholestan-26-al  (cytoplasm)
   Genes: ALDH7B4

49. Propanoyl-CoA:acetyl-CoA C-acyltransferase
   CoA + 3alpha,7alpha-Dihydroxy-5beta-cholestanoyl-CoA -> 2 H+ + Propanoyl-CoA + Chenodeoxycholoyl-CoA  (cytoplasm)
   Genes: PKT4 or (PKT3 and KAT5)

50. R04547_c
   FAD + 3alpha,7alpha-Dihydroxy-5beta-cholestanoyl-CoA -> FADH2 + 3alpha,7alpha-Dihydroxy-5beta-cholest-24-enoyl-CoA  (cytoplasm)
   Genes: DET2

51. R04592_c
   FAD + 3alpha,7alpha,12alpha-Trihydroxy-5beta-cholestanoyl-CoA -> FADH2 + 3alpha,7alpha,12alpha-Trihydroxy-5beta-cholest-24-enoyl-CoA  (cytoplasm)
   Genes: DET2

52. 4alpha-Methylcholesta-8-en-3beta-ol delta7-delta8-isomerase
   4alpha-Methylcholesta-8-en-3beta-ol -> Methostenol  (cytoplasm)
   Genes: HYD1

53. ATP:L-selenomethione S-adenosyltransferase
   Orthophosphate + Diphosphate + H+ + Se-Adenosylselenomethionine -> H2O + ATP + Selenomethionine  (cytoplasm)
   Genes: MAT3 or MTO3

54. R04805_c
   NAD+ + 3alpha,7alpha,26-Trihydroxy-5beta-cholestane -> NADH + H+ + 3alpha,7alpha-Dihydroxy-5beta-cholestan-26-al  (cytoplasm)
   Genes: AT1G22430 or AT1G22440 or AT5G42250 or HOT5

55. cysteine synthase (Thiosulfate)
   Acetate + H+ + Sulfite + L-Cysteine + Thioredoxin disulfide -> Thiosulfate + Thioredoxin + O-Acetyl-L-serine  (cytoplasm)

56. R04885_c
   2-Carboxy-2,3-dihydro-5,6-dihydroxyindole -> CO + 5,6-Dihydroxyindole  (cytoplasm)
   Genes: AT4G09520

57. Carbon-monoxide:oxygen oxidoreductase
   H2O + Oxygen + CO -> CO2 + H2O2  (cytoplasm)

58. ATP:adenylylsulfate 3'-phosphotransferase
   ADP + 2 H+ + 3'-Phosphoadenylylselenate -> ATP + Adenylylselenate  (cytoplasm)
   Genes: APK4

59. (5-L-glutamyl)-peptide:Se-Methylselenocysteine 5-glutamyltransferase
   (5-L-Glutamyl)-peptide + Se-Methylselenocysteine -> Peptide + gamma-Glutamyl-Se-methylselenocysteine  (cytoplasm)
   Genes: GGT1

60. Cyanoglycoside glucohydrolase
   H2O + Cyanoglycoside -> D-Glucose + Cyanohydrin  (cytoplasm)
   Genes: BXL2 or (BGLU40 or BGLU15 or BGLU17 or BGLU44 or BGLU12 or BGLU13) or (AT3G47000 or AT3G47050)

61. R05494_c
   Oxygen + Fluorene -> H2O + Fluoren-9-ol  (cytoplasm)
   Genes: (CYP78A8 or CYP86A4 or CYP77B1 or CYP71A18 or CYP71B28 or CYP71B29 or CYP78A5 or CYP71A12 or CYP90D1 or CYP71B16 or CYP71B17 or CYP71B19 or CYP71B21 or CYP71B22 or CYP71B23 or CYP71B3 or CYP71B24 or CYP71B25 or CYP71B4 or CYP71B26 or CYP71B34 or CYP71B35 or CYP71B36 or PAD3 or BR6OX2 or CYP71B38 or CYP76G1 or CYP71B5 or CYP71B30P or CYP71B31 or CYP94D2 or CYP71A19 or CYP71A20 or CYP705A2 or CYP705A3 or CYP82C4 or CYP81H1 or CYP81D5 or CYP81D4 or CYP81D3 or CYP81D2 or CYP81D8 or CYP81F3 or CYP81F4 or CYP91A2 or CYP77A9 or CYP77A4 or CPD or CYP78A7 or CYP86B1 or CYP71A15 or CYP71A14 or CYP71B11 or CYP71B12 or CYP71B13 or CYP71B14 or CYP81D1 or BR6OX1 or CYP71A16 or CYP96A4 or CYP81F2 or CYP71B10 or CYP86A1) or LYC or BT2 or DES-1-LIKE or FAH1 or ROT3 or CYP84A4 or BR6OX1 or LUT2

62. R05611_c
   Diphosphate + all-trans-Octaprenyl diphosphate <-> Isopentenyl diphosphate + all-trans-Heptaprenyl diphosphate  (cytoplasm)
   Genes: SPS2

63. di-trans,poly-cis-decaprenyl-diphosphate:isopentenyl-diphosphate
   Isopentenyl diphosphate + di-trans,poly-cis-Decaprenyl diphosphate <-> Diphosphate + di-trans,poly-cis-Undecaprenyl diphosphate  (cytoplasm)
   Genes: CPT

64. ditrans,dicis-pentaprenyl-diphosphate:isopentenyl-diphosphate
   Isopentenyl diphosphate + di-trans,poly-cis-Pentaprenyl diphosphate <-> Diphosphate + di-trans,poly-cis-Hexaprenyl diphosphate  (cytoplasm)
   Genes: CPT

65. ditrans,tricis-hexaprenyl-diphosphate:isopentenyl-diphosphate
   Isopentenyl diphosphate + di-trans,poly-cis-Hexaprenyl diphosphate <-> Diphosphate + di-trans,poly-cis-Heptaprenyl diphosphate  (cytoplasm)
   Genes: CPT

66. ditrans,tetracis-heptaprenyl-diphosphate:isopentenyl-diphosphate
   Isopentenyl diphosphate + di-trans,poly-cis-Heptaprenyl diphosphate <-> Diphosphate + di-trans,poly-cis-Octaprenyl diphosphate  (cytoplasm)
   Genes: CPT

67. ditrans,pentacis-octaprenyl-diphosphate:isopentenyl-diphosphate
   Isopentenyl diphosphate + di-trans,poly-cis-Octaprenyl diphosphate <-> Diphosphate + di-trans,poly-cis-Nonaprenyl diphosphate  (cytoplasm)
   Genes: CPT

68. ditrans,hexacis-nonaprenyl-diphosphate:isopentenyl-diphosphate
   Isopentenyl diphosphate + di-trans,poly-cis-Nonaprenyl diphosphate <-> Diphosphate + di-trans,poly-cis-Decaprenyl diphosphate  (cytoplasm)
   Genes: CPT

69. trans,trans,cis-geranylgeranyl-diphosphate:isopentenyl-diphosphate
   Isopentenyl diphosphate + trans,trans,cis-Geranylgeranyl diphosphate <-> Diphosphate + di-trans,poly-cis-Pentaprenyl diphosphate  (cytoplasm)
   Genes: CPT

70. flavan-3-ol:NADP+ oxidoreductase
   NADPH + 6 H+ + Anthocyanidin <-> NADP+ + Favan-3-ol  (cytoplasm)
   Genes: BAN

71. flavan-3-ol:NAD+ oxidoreductase
   3 NADH + 11 H+ + 2 Anthocyanidin <-> 3 NAD+ + 2 Favan-3-ol  (cytoplasm)
   Genes: BAN

72. S-prenyl-L-cysteine:oxygen oxidoreductase
   H2O2 + L-Cysteine + Prenal <-> H2O + Oxygen + Prenyl-L-cysteine  (cytoplasm)
   Genes: FCLY

73. R07916_c
   2 Geranylgeranyl diphosphate -> 2 H+ + Phytoene  (cytoplasm)
   Genes: PSY

74. parathion oxidoreductase
   Parathion <-> Paraoxon  (cytoplasm)
   Genes: CYP78A8

75. N-linked-glycopeptide-(N-acetyl-beta-D-glucosaminyl)-L-asparagine
   H2O + 4-N-(N-Acetyl-D-glucosaminyl)-protein <-> H+ + N-Acetyl-beta-D-glucosaminylamine + Peptide L-aspartate  (cytoplasm)
   Genes: PNG1

76. 6-hydroxynicotinate,hydrogen-donor:oxygen oxidoreductase
   Oxygen + 2 6-Hydroxynicotinate -> 2 CO2 + 2 2,5-Dihydroxypyridine  (cytoplasm)
   Genes: PDS3

77. Uridine triphosphate:AMP phosphotransferase;
   AMP + UTP -> ADP + UDP  (cytoplasm)

78. Acyl-CoA:acceptor 2,3-oxidoreductase
   Hydrogen-acceptor + Acyl-CoA <-> Hydrogen-donor + 2,3-Dehydroacyl-CoA  (cytoplasm)
   Genes: IBR3

79. R00840_c
   Inositol 1-phosphate <-> D-Glucose 6-phosphate  (cytoplasm)
   Genes: MIPS2 or MIPS1 or MIPS3

80. Glycerone phosphate phosphohydrolase
   H2O + Glycerone phosphate <-> Orthophosphate + Glycerone  (cytoplasm)
   Genes: PAP3

81. R01222_c
   5,10-Methylenetetrahydrofolate + FADH2 <-> FAD + 5-Methyltetrahydrofolate  (cytoplasm)
   Genes: MTHFR2 or MTHFR1

82. R01303_c
   H2O + Hydrogen-acceptor + 4-Hydroxybenzoate -> Oxygen + Hydrogen-donor + 4-Hydroxybenzaldehyde  (cytoplasm)
   Genes: PDS3

83. R01679_c
   Orthophosphate + Lactose -> H2O + Lactose 6-phosphate  (cytoplasm)
   Genes: BGAL2 or AT3G54440

84. R02086_c
   N-Acetyl-D-glucosamine 6-phosphate <-> N-Acetyl-D-glucosamine 1-phosphate  (cytoplasm)
   Genes: DRT101

85. R00415_c
   UTP + N-Acetyl-D-glucosamine 1-phosphate <-> Diphosphate + UDP-N-acetyl-D-glucosamine  (cytoplasm)
   Genes: GlcNAc1pUT1

86. R05027_c
   UDP-N-acetyl-D-glucosamine + Undecaprenyl-diphospho-N-acetylmuramoyl-L-alanyl-D-glutamyl-L-lysyl-D-alanyl-D-alanine -> UDP + Undecaprenyl-diphospho-N-acetylmuramoyl-(N-acetylglucosamine)-L-alanyl-D-glutamyl-L-lysyl-D-alanyl-D-alanine  (cytoplasm)
   Genes: AT1G73740

87. R05028_c
   ATP + NH3 + Undecaprenyl-diphospho-N-acetylmuramoyl-(N-acetylglucosamine)-L-alanyl-D-glutamyl-L-lysyl-D-alanyl-D-alanine -> ADP + Orthophosphate + Undecaprenyl-diphospho-N-acetylmuramoyl-(N-acetylglucosamine)-L-alanyl-D-glutaminyl-L-lysyl-D-alanyl-D-alanine  (cytoplasm)
   Genes: GLN1;5 or GLN1.3 or GSR 1

88. NADH:ubiquinone oxidoreductase
   Ubiquinol <-> 2 H+ + Ubiquinone  (cytoplasm)
   Genes: (AT1G16700 and CI51 and AT1G16700 and NDA2 and NDB3 and CI51 and EMB1467 and FRO1) or (AT1G49140 and AT2G47690 and AT3G03070 and AT3G18410 and AT3G62790 and AT5G52840 and AT1G49140 and AT2G47690 and AT3G03070 and AT3G18410 and AT3G62790 and AT5G52840) or (AT2G02050 and AT2G07751 and AT5G47890 and ndhC and (ndhB and ARTHMP026) and ndhF and (ndhD and ARTHMP051) and (ndhE and ARTHMP058) and ndhG and ndhA and ARTHMP006 and (ARTHMP007 and ARTHMP007) and (ARTHMP024 and ARTHMP024) and (ARTHMP043 and ARTHMP043) and ARTHMP051 and ARTHMP086 and AT5G47890 and ARTHMP006) or (AT2G07785 and AT2G20360) or AT2G33220 or AT3G06310 or (AT3G08610 and AT5G18800 and CIB22) or ((AT3G12260 and AT4G02580) and CIB22 and AT3G12260) or (AT4G02580 and ndhJ and ndhK and (ndhI and AT2G02050) and ndhH and AT3G06310) or EMB1467 or AT2G33220 or AT3G08610 or NDB1

89. Ubiquitin-C-terminal-thiolester hydrolase
   H2O + Ubiquitin C-terminal thiolester <-> Thiol + Ubiquitin  (cytoplasm)
   Genes: UBP26 and UBP27 and UBP5

90. Thioglucoside glucohydrolase
   2 Thiol + Sugar <-> H2O + 2 Thioglucoside  (cytoplasm)
   Genes: BGLU28

91. Ubiquitin:protein-lysine N -ligase (AMP-forming)
   ATP + Ubiquitin + Protein lysine <-> Diphosphate + AMP + Protein N-ubiquityllysine  (cytoplasm)
   Genes: AT5G65740 and BIG

92. R02435_c
   3'-Phosphoadenylyl sulfate + 2-Aminoacrylate -> Adenosine 3',5'-bisphosphate + L-Cysteate  (cytoplasm)
   Genes: SOT12

93. 11beta-Hydroxysteroid:NADP+ 11-oxidoreductase
   NADP+ + 11beta-Hydroxysteroid <-> NADPH + H+ + 11-Oxosteroid  (cytoplasm)
   Genes: HSD2

94. ATP:protamine O-phosphotransferase
   ATP + Protamine <-> ADP + O-Phosphoprotamine  (cytoplasm)
   Genes: AT2G37840 and FLS2 and GCN2 and AT2G37840

95. R04008_c
   CO2 + 4-Guanidinobutanal <-> 2-Oxoarginine  (cytoplasm)
   Genes: AT4G09520

96. 11beta-Hydroxyandrost-4-ene-3,17-dione:NADP+ 11-oxidoreductase
   NAD+ + 11beta-Hydroxyandrost-4-ene-3,17-dione -> NADH + H+ + Adrenosterone  (cytoplasm)
   Genes: HSD2

97. R04803_c
   Hydrogen-acceptor + beta-Zeacarotene -> Hydrogen-donor + Hydrogen + gamma-Carotene  (cytoplasm)
   Genes: ZDS

98. R04939_c
   Se-Adenosylselenomethionine + Methyl group acceptor -> Se-Adenosylselenohomocysteine + Methyl-acceptor  (cytoplasm)
   Genes: AT1G50000 or PRMT1A or DIM1A or AT3G13180 or PRMT6 or AT3G27180 or PRMT7 or PRMT11

99. Se-Adenosylselenohomocysteine hydrolase
   H2O + Se-Adenosylselenohomocysteine -> Adenosine + Selenohomocysteine  (cytoplasm)
   Genes: SAHH2

100. R05033_c
   ATP + NH3 + Undecaprenyl-diphospho-N-acetylmuramoyl-(N-acetylglucosamine)-L- (C05898_c) -> ADP + Orthophosphate + Undecaprenyl-diphospho-N-acetylmuramoyl-(N-acetylglucosamine)-L-alanyl-D-glutaminyl-meso-2,6-diaminopimeloyl-D-alanyl-D-alanine  (cytoplasm)
   Genes: GLN1;5 or GLN1.3 or GSR 1

101. R05201_c
   Phosphonoacetaldehyde + Methylcobalamin -> Vitamin B12 + 2-Hydroxypropylphosphonate  (cytoplasm)
   Genes: AT1G50000 or PRMT1A or DIM1A or AT3G13180 or PRMT6 or AT3G27180 or PRMT7 or PRMT11

102. R05583_c
   Hydrogen-acceptor + 2,6-Dihydroxycyclohexane-1-carboxyl-CoA -> Hydrogen-donor + 6-Oxo-2-hydroxycyclohexane-1-carboxyl-CoA  (cytoplasm)
   Genes: AT1G18270 or (AT3G03330 and IBR1)

103. R05883_c
   Protein dithiol + 2-C-Methyl-D-erythritol 2,4-cyclodiphosphate -> H2O + Protein disulfide + 1-Hydroxy-2-methyl-2-butenyl 4-diphosphate  (cytoplasm)
   Genes: HDS

104. UDP-glucose:hydroquinone-O-b-D-glucosyltransferase
   (GlcNAc)4(Man)3(Asn)1 + GDP-L-fucose <-> (GlcNAc)4(LFuc)1(Man)3(Asn)1 + Glycan (G10620_c)  (cytoplasm)
   Genes: FUT11

105. n-alkanal:NADP+ 2-oxidoreductase
   NADP+ + n-Alkanal <-> NADPH + H+ + Alk-2-enal  (cytoplasm)
   Genes: AT1G65560

106. Non enzymatic reaction; Arginine and proline metabolism
   L-Glutamate 5-semialdehyde <-> (S)-1-Pyrroline-5-carboxylate  (cytoplasm)

107. Glucose isomeres
   Glucose <-> alpha-D-Glucose  (cytoplasm)

108. Glucose drain
   alpha-D-Glucose -> C00267_biomass  (cytoplasm)

109. Glucose isomeres
   Glucose <-> alpha-D-Glucose  (plastid)

110. Oxidative phosphorilation (overall in mitochondria)
   0.5 Oxygen + 1.5 ADP + 1.5 Orthophosphate + FADH2 -> H2O + 1.5 ATP + FAD  (mitochondrion)

111. Non enzymatic reaction; Ascorbate and alderate metabolism
   2 Monodehydroascorbate <-> Ascorbate + Dehydroascorbate  (cytoplasm)

112. Serine drain
   L-Serine -> C00065_biomass  (cytoplasm)

113. Threonine drain
   L-Threonine -> C00188_biomass  (cytoplasm)

114. Mehionine drain
   L-Methionine -> C00073_biomass  (cytoplasm)

115. Cysteine drain
   L-Cysteine -> C00097_biomass  (cytoplasm)

116. Valine drain
   L-Valine -> C00183_biomass  (cytoplasm)

117. Leucine drain
   L-Leucine -> C00123_biomass  (cytoplasm)

118. Isoleucine drain
   L-Isoleucine -> C00407_biomass  (cytoplasm)

119. Glutamine drain
   L-Glutamine -> C00064_biomass  (cytoplasm)

120. Arginine drain
   L-Arginine -> C00062_biomass  (cytoplasm)

121. Proline drain
   L-Proline -> C00148_biomass  (cytoplasm)

122. Sucrose drain
   Sucrose -> C00089_biomass  (cytoplasm)

123. Lysine drain
   L-Lysine -> C00047_biomass  (cytoplasm)

124. Histidine drain
   L-Histidine -> C00135_biomass  (cytoplasm)

125. Phenylalanine drain
   L-Phenylalanine -> C00079_biomass  (cytoplasm)

126. Tyrosine drain
   L-Tyrosine -> C00082_biomass  (cytoplasm)

127. Tryptophan drain
   L-Tryptophan -> C00078_biomass  (cytoplasm)

128. Asparagine drain
   L-Asparagine -> C00152_biomass  (cytoplasm)

129. 4-Coumaryl alcohol drain
   4-Coumaryl alcohol -> C02646_biomass  (cytoplasm)

130. Coniferyl alcohol drain
   Coniferyl alcohol -> C00590_biomass  (cytoplasm)

131. Sinapyl alcohol drain
   Sinapyl alcohol -> C02325_biomass  (cytoplasm)

132. Fructose drain
   beta-D-Fructose -> C02336_biomass  (cytoplasm)

133. Cellulose drain
   Cellulose -> C00760_biomass  (cytoplasm)

134. FA biomass drain
   Hexadecanoic acid -> C00249_biomass  (cytoplasm)

135. dATP drain
   dATP -> Diphosphate + C00131_biomass  (cytoplasm)

136. dGTP drain
   dGTP -> Diphosphate + C00286_biomass  (cytoplasm)

137. dCTP drain
   dCTP -> Diphosphate + C00458_biomass  (cytoplasm)

138. dTTP drain
   dTTP -> Diphosphate + C00459_biomass  (cytoplasm)

139. ATP drain
   ATP -> C00002_biomass + Diphosphate  (cytoplasm)

140. GTP drain
   GTP -> Diphosphate + C00044_biomass  (cytoplasm)

141. CTP drain
   CTP -> Diphosphate + C00063_biomass  (cytoplasm)

142. UTP drain
   UTP -> Diphosphate + C00075_biomass  (cytoplasm)

143. Xylose drain (Hemicellulose)
   D-Xylose -> C00181_biomass  (cytoplasm)

144. Alanine drain
   L-Alanine -> C00041_biomass  (cytoplasm)

145. Aspartate drain
   L-Aspartate -> C00049_biomass  (cytoplasm)

146. Glycine drain
   Glycine -> C00037_biomass  (cytoplasm)

147. Light_rxn_1
   2 NADP+ + 3 ADP + 3 Orthophosphate + H+ + 9 hvi -> H2O + 3 ATP + 2 NADPH + Oxygen + 9 hvo  (cytoplasm)

148. R03141_c
   4-Hydroxybutanoic acid -> Vinylacetyl-CoA  (cytoplasm)

149. R02818_c
   Cysteine -> DL-Serine  (cytoplasm)

150. serine ammonia-lyase (pyruvate-forming)
   DL-Serine -> NH3 + Pyruvate  (cytoplasm)
   Genes: NP_192901

151. R06798_c
   Pelargonidin 3-O-glucoside -> Pelargonidin 3-O-(6-caffeoyl-beta-D-glucoside) 5-O-beta-D-glucoside  (cytoplasm)

152. biotin-carboxyl-carrier-protein:carbon-dioxide ligase (ADP-forming)
   ATP + HCO3- + Holo-[carboxylase] <-> ADP + Orthophosphate + 2 H+ + Carboxybiotin-carboxyl-carrier protein  (cytoplasm)
   Genes: ACC1

153. Acetyl-CoA:carbon-dioxide ligase (ADP-forming)
   Acetyl-CoA + Carboxybiotin-carboxyl-carrier protein <-> Malonyl-CoA + Holo-[carboxylase]  (cytoplasm)
   Genes: ACC1

154. S-Adenosyl-L-methionine:[3-phospho-D-glycerate-carboxy-lyase
   S-Adenosyl-L-homocysteine + [Ribulose-1,5-bisphosphate-carboxylase]-N6-methyl-L-lysine <-> S-Adenosyl-L-methionine + [Ribulose-1,5-bisphosphate-carboxylase]-lysine  (cytoplasm)
   Genes: LSMT-L

155. S-Adenosyl-L-methionine:2-(3-carboxy-3-aminopropyl)-L-histidine
   S-Adenosyl-L-methionine + Peptide 2-[3-carboxy-3-(dimethylammonio)propyl]-L-histidine <-> S-Adenosyl-L-homocysteine + Peptide diphthine  (cytoplasm)
   Genes: AT4G31790

156. Ferredoxin:NAD oxidoreductase
   5 NADH + Oxidized ferredoxin <-> 5 NAD+ + 5 H+ + Reduced ferredoxin  (plastid)

157. Ferredoxin:NADP+ oxidoreductase
   5 NADP+ + 5 H+ + 3 Reduced ferredoxin <-> 5 NADPH + 3 Oxidized ferredoxin  (plastid)
   Genes: FNR2 or RFNR2 or RFNR1 or AT4G32360 or FNR1

Genes: ALDH2B7, RCI3, PER4, AT1G14550, AT1G24110, AT1G30870, AT1G34510, AT1G44970, AT1G49570, AT1G68850, AT1G71695, AT2G18140, AT2G18150, AT2G18980, AT2G22420, AT2G24800, AT2G34060, AT2G37130, AT2G38380, AT2G38390, AT2G39040, AT2G41480, AT2G43480, AT3G01190, AT3G03670, AT3G17070, AT3G21770, AT3G28200, PRXCA, PRXCB, AT3G49960, Prx37, AT4G08780, AT4G11290, AT4G16270, AT4G17690, PRXR1, AT4G26010, AT4G30170, AT4G31760, AT4G33420, AT4G36430, AT4G37520, AT4G37530, PRX52, PA2, AT5G06730, AT5G14130, AT5G15180, AT5G17820, AT5G19880, AT5G19890, RHS18, AT5G24070, AT5G40150, PER64, AT5G47000, AT5G51890, AT5G58390, AT5G58400, AT5G64100, AT5G64110, AT5G64120, AT5G66390, RHS19, CAT3, CAT1, CAT2, AT4G33070, F2KP, PGI1, BGAL17, BGLU28, ACO3, ACO2, ACO1, AT1G73050, SCPL27, mtLPD1, AT1G21400, BCDH BETA1, DIN4, AT5G09300, AT5G34780, PPK1, AT4G09520, YUC3, TT5, ALDH7B4, DET2, UGE1, MUR4, UGE3, RHD1, MEE25, UGE2, CSR1, UGT78D2, SIR, BGAL2, AT3G54440, DFR, ATCSLA09, UGT78D1, AT1G18440, AT5G16870, FKBP15-1, SDRB, ACC1, PKT4, PKT3, KAT5, HYD1, MAT3, MTO3, AT1G22430, AT1G22440, AT5G42250, HOT5, APK4, GGT1, SAHH2, BXL2, BGLU40, BGLU15, BGLU17, BGLU44, BGLU12, BGLU13, AT3G47000, AT3G47050, LSMT-L, CYP78A8, CYP86A4, CYP77B1, CYP71A18, CYP71B28, CYP71B29, CYP78A5, CYP71A12, CYP90D1, CYP71B16, CYP71B17, CYP71B19, CYP71B21, CYP71B22, CYP71B23, CYP71B3, CYP71B24, CYP71B25, CYP71B4, CYP71B26, CYP71B34, CYP71B35, CYP71B36, PAD3, BR6OX2, CYP71B38, CYP76G1, CYP71B5, CYP71B30P, CYP71B31, CYP94D2, CYP71A19, CYP71A20, CYP705A2, CYP705A3, CYP82C4, CYP81H1, CYP81D5, CYP81D4, CYP81D3, CYP81D2, CYP81D8, CYP81F3, CYP81F4, CYP91A2, CYP77A9, CYP77A4, CPD, CYP78A7, CYP86B1, CYP71A15, CYP71A14, CYP71B11, CYP71B12, CYP71B13, CYP71B14, CYP81D1, BR6OX1, CYP71A16, CYP96A4, CYP81F2, CYP71B10, CYP86A1, LYC, BT2, DES-1-LIKE, FAH1, ROT3, CYP84A4, LUT2, SPS2, AT1G01390, CPT, BAN, FCLY, PSY, AT4G31790, UGT74B1, PNG1, UGT84A2, PDS3, IBR3, GlcNAc1pUT1, MIPS2, MIPS1, MIPS3, PAP3, MTHFR2, MTHFR1, DRT101, AT1G16700, CI51, NDA2, NDB3, EMB1467, FRO1, AT1G49140, AT2G47690, AT3G03070, AT3G18410, AT3G62790, AT5G52840, AT2G02050, AT2G07751, AT5G47890, ndhC, ndhB, ARTHMP026, ndhF, ndhD, ARTHMP051, ndhE, ARTHMP058, ndhG, ndhA, ARTHMP006, ARTHMP007, ARTHMP024, ARTHMP043, ARTHMP086, AT2G07785, AT2G20360, AT2G33220, AT3G06310, AT3G08610, AT5G18800, CIB22, AT3G12260, AT4G02580, ndhJ, ndhK, ndhI, ndhH, NDB1, UBP26, UBP27, UBP5, SOT12, UXS5, UXS1, HSD2, AT2G37840, FLS2, GCN2, AT5G65740, BIG, ZDS, AT1G50000, PRMT1A, DIM1A, AT3G13180, PRMT6, AT3G27180, PRMT7, PRMT11, AT1G73740, GLN1;5, GLN1.3, GSR 1, GLA1, AT1G18270, AT3G03330, IBR1, HDS, FUT11, PHYLLO, AT1G65560, AT4G22870, FNR2, RFNR2, RFNR1, AT4G32360, FNR1, cPT4, GA20OX1, F3H, FLS1, XDH1, NP_192901